Defective Mismatch Repair Associated With MSH3

Organism: Homo sapiens
Source: Reactome R-HSA-5632927

MSH3 forms a heterodimer with MSH2 to form the MSH3:MSH2 complex, part of the post-replicative DNA mismatch repair system. This complex initiates mismatch repair by binding to a mismatch and then forming a complex with MutL alpha heterodimer. This gene contains a polymorphic 9 bp tandem repeat sequence in the first exon. Defects in this gene are a cause of susceptibility to endometrial cancer.
Evidence (PubMed): 8782829, 9671718

Part of: Diseases of Mismatch Repair (MMR)

Steps:

(1) MSH3 variant:MSH2-defective DNA mismatch repair
Failed reaction: it does not take place, and no products form. Normal inputs: MSH2 + MSH3 K383Rfs*32
Location: nucleoplasm
MSH3 forms a heterodimer with MSH2 to form the MSH3:MSH2 complex, part of the post-replicative DNA mismatch repair system.
The MSH3 414TER variant represented here was identified in an endometrial carcinoma cell line (Risinger et al., 1996). The mutation resulted in a truncated product and consisted of a single nucleotide deletion, loss of an A/T basepair at position 1148. This change generated a premature nonsense codon and results in a protein 723 amino acids shorter than the wildtype gene product.
Where:
  MSH3 K383Rfs*32: with Replacement of residues 383 to 413 by RATFLLALWECSLPQARLCLIVSRTLLLVQS
Evidence (PubMed): 8782829

Participating genes (2): MSH2, MSH3